Participants:
- dATP [dATP(4−)]: CHEBI:61404; formula C10H12N5O12P3, charge -4; SMILES Nc1ncnc2c1ncn2[C@H]1C[C@H](O)[C@@H](COP(=O)([O-])OP(=O)([O-])OP(=O)([O-])[O-])O1
- 2 x H2O [water]: CHEBI:15377; formula H2O, charge 0; SMILES O
- dAMP [2'-deoxyadenosine 5'-monophosphate(2−)]: CHEBI:58245; formula C10H12N5O6P, charge -2; SMILES Nc1ncnc2c1ncn2[C@H]1C[C@H](O)[C@@H](COP(=O)([O-])[O-])O1
- 2 x phosphate [hydrogenphosphate]: CHEBI:43474; formula HO4P, charge -2; SMILES O=P([O-])([O-])O
- 2 x H(+) [hydron]: CHEBI:15378; formula H, charge 1; SMILES [H+]
Reaction SMILES (left to right): NC1=NC=NC2=C1N=CN2[C@H]1C[C@H](O)[C@@H](COP(=O)([O-])OP(=O)([O-])OP(=O)([O-])[O-])O1.[H]O[H].[H]O[H]>>NC1=NC=NC2=C1N=CN2[C@H]1C[C@H](O)[C@@H](COP(=O)([O-])[O-])O1.O=P([O-])([O-])O.O=P([O-])([O-])O.[H+].[H+]
Status: approved, chemically balanced.

Literature: PMID:15576788

These participants make up RHEA:64924: dATP + 2 H2O = dAMP + 2 phosphate + 2 H(+)
Cross-references: MetaCyc RXN-14195
Comment: Multi-step reaction: RHEA:51908 and RHEA:64928.
Specific form of: a 2'-deoxyribonucleoside 5'-triphosphate + 2 H2O = a 2'-deoxyribonucleoside 5'-phosphate + 2 phosphate + 2 H(+) (RHEA:64912)
